One subsystem of iAM_Pf480, a genome-scale metabolic model of Plasmodium falciparum 3D7: 4 reactions and 5 genes.
The model file names no subsystems; reactions are grouped by the subsystem or pathway that their identifiers have in BiGG, VMH, KEGG or MetaCyc, so a group may be only a fragment of its pathway.

- Dihydroxyacetone phosphate => Methylglyoxal + Phosphate in the cytosol. Methylglyoxal synthase (EC 4.2.3.3), no gene assigned. Rhea 17939, 17938; KEGG R01016; MetaNetX MNXR101551.
- Reduced glutathione + Methylglyoxal => (R)-S-Lactoylglutathione in the cytosol. Lactoylglutathione lyase (EC 4.4.1.5), encoded by GLO1 [PF3D7_1113700]. Rhea 19071, 19072; KEGG R02530; MetaNetX MNXR100355.
- H2O + (R)-S-Lactoylglutathione => Reduced glutathione + H+ + D-Lactate in the cytosol. Hydroxyacylglutathione hydrolase (EC 3.1.2.6), encoded by cGLO2 [PF3D7_0406400] or tGLO2 [PF3D7_1205700]. Rhea 25246, 25247; KEGG R01736; MetaNetX MNXR100353.
- H+ + Methylglyoxal + NADH <=> D-Lactaldehyde + NAD+ in the cytosol. D-Lactaldehyde:NAD+ 1-oxidoreductase (EC 1.1.1.79, 1.1.1.78), encoded by PF3D7_1364600 or PF3D7_1409100. Rhea 24531, 24529; KEGG R02527; MetaNetX MNXR101008.

Genes: cGLO2, tGLO2, GLO1, PF3D7_1364600, PF3D7_1409100

Subsystem: Methylglyoxal Metabolism